Target: GPR26
Organism: Homo sapiens
Identifier: Q8NDV2
Protein name: G protein-coupled receptor 26

Regulation collected from pathway and interaction resources:
- Signalling regulators without a cited paper, each activates GPR26: TPH1 [HPMR, Wang]
- EZH2 (Histone-lysine N-methyltransferase EZH2) induces transcription of GPR26 [IntAct; PMID 25417162]

Intercellular roles and location: adhesion, cell adhesion, cell surface, extracellular, intracellular, plasma membrane, plasma membrane transmembrane, receptor, transmembrane